Chinone (cpd00364) in ModelSEED biochemistry

formula C6H4O2, charge 0, mass 108.0; SMILES O=C1C=CC(=O)C=C1; InChIKey AZQWKYJCGOJGHM-UHFFFAOYSA-N

Synonyms: 1,4-Benzochinon; 1,4-Benzoquinone; 1,4-benzoquinone; 2,5-Cyclohexadiene-1,4-dione; 2,5-cyclohexadiene-1,4-dione; p-benzoquinone; Quinone; benzo-1,4-quinone

KEGG C00472; MetaCyc P-BENZOQUINONE; ChEBI 16509

Formed in:
- O2 + 2 Quinol => 2 H2O + 2 Chinone (rxn01699, EC 1.14.18.1)
- NADPH + O2 + H+ + PNP => H2O + NADP + Nitrite + Chinone (rxn03571, EC 1.14.13.-, 1.14.13.167)
- H2O + p-Aminophenol <=> NH3 + H+ + Chinone (rxn04667, EC 1.4.-.-)
- 3 H+ + Hydroxybenzoquinone <=> H2O + Chinone (rxn04669, EC 1.1.-.-)
- Quinol + 2 NO => H2O + Chinone + Nitrous oxide (rxn11932, EC 1.7.99.7)
- O2 + H+ + PNP + NADH-P-OR-NOP <=> H2O + Nitrite + Chinone + NAD-P-OR-NOP (rxn25117, EC 1.14.13.167)
- NADH + O2 + H+ + PNP => H2O + NAD + Nitrite + Chinone (rxn37365)
- H2O2 + Quinol => 2 H2O + Chinone (rxn44770)
- O2 + H+ + 4-Hydroxypheoxyacetate + NADH-P-OR-NOP <=> H2O + Glycolate + Chinone + NAD-P-OR-NOP (rxn60498)
Consumed in:
- CELB + Chinone => Quinol + Cellobiose-1,5-lactone (rxn01700, EC 1.1.99.18)
- Chinone + 6-7-Dimethyl-8--1-D-ribityllumazine => Quinol + 7-Hydroxy-6-methyl-8-ribityl lumazine (rxn03081)
- NADPH + H+ + Chinone => NADP + Quinol (rxn03558, EC 1.6.5.6)
- H2O + 2 Chinone + Phenylacetyl-CoA => 2 Quinol + Phenylglyoxylyl-CoA (rxn04999, EC 1.17.5.1)
- NADPH + H+ + Chinone <=> NADP + Semidione (rxn06159, EC 1.6.5.5)
- 2 H+ + Chinone => Quinol (rxn07087, EC 1.1.99.18)
- NADH + H+ + Chinone => NAD + Quinol (rxn07251, EC 1.6.5.2)
- H+ + Chinone + Reduced nicotinamide riboside => Quinol + N-Ribosylnicotinamide (rxn07252, EC 1.10.99.2)
- NADPH + H+ + 2 Chinone <=> NADP + 2 Semidione (rxn14119, EC 1.6.5.5)
- Glycerol-3-phosphate + Chinone => Glycerone-phosphate + Quinol (rxn14229, EC 1.1.5.3)
- S-Dihydroorotate + Chinone => Orotate + Quinol (rxn14299, EC 1.3.5.2)
- H2O + NADP + Nitrite + Chinone => NADPH + O2 + ADP + PNP (rxn31699, EC 1.14.13.-)
- L-Cysteine + Chinone => 2-amino-3-[(2,5-dihydroxyphenyl)sulfanyl]propanoate (rxn48512)